Ortholog: isopimara-7,15-diene synthase /copalyl diphosphate synthase
KEGG ortholog K14042
Symbol: TPS-ISO
EC: 4.2.3.44, 5.5.1.12

## Reactions catalysed
Geranylgeranyl diphosphate <=> Copalyl diphosphate (R06298)
Copalyl diphosphate <=> Isopimara-7,15-diene + Diphosphate (R09111)

## Pathways
Diterpenoid biosynthesis (map00904)
Metabolic pathways (map01100)
Biosynthesis of secondary metabolites (map01110)

## Functional classification
Enzymes > 4. Lyases > 4.2  Carbon-oxygen lyases > 4.2.3  Acting on phosphates > 4.2.3.44  isopimara-7,15-diene synthase
Enzymes > 5. Isomerases > 5.5  Intramolecular lyases > 5.5.1  Intramolecular lyases (only sub-subclass identified to date) > 5.5.1.12  copalyl diphosphate synthase

## Cross-references
GO: 0050559

## References
Martin DM et al. Functional characterization of nine Norway Spruce TPS genes and evolution of gymnosperm terpene synthases of the TPS-d subfamily. Plant Physiol 135:1908-27 (2004) doi:10.1104/pp.104.042028
Wilderman PR and Peters RJ. A single residue switch converts abietadiene synthase into a pimaradiene specific cyclase. J Am Chem Soc 129:15736-7 (2007) doi:10.1021/ja074977g
